Reaction: 1,2-Diacyl-sn-glycerol(16:1(9Z)/14:0) (MNXM1091519) + 1,2-dihexadecanoyl-sn-glycero-3-phosphoethanolamine (MNXM32178) = Triacylglycerol (16:1(9Z)/14:0/16:0) (MNXM1094186) + 1-hexadecanoyl-sn-glycero-3-phosphoethanolamine (MNXM32511)
Not balanced or not checked.

The same reaction in each source database:
- BiGG: 1-Acyl-sn-glycero-3-phosphoethanolamine (n-C16:0) + Triacylglycerol (16:1(9Z)/14:0/16:0) = Phosphatidylethanolamine (dihexadecanoyl, n-C16:0) + 1,2-Diacyl-sn-glycerol(16:1(9Z)/14:0)

Names: Phospholipid: diacylglycerol acyltransferase (16:1(9Z)/14:0/16:0)

Source identifiers: BiGG PLDAGAT_HDE_MYRS_PALM_PE_10_c
MetaNetX MNXR161460
